Regulon: ModE2 regulon
Species: Leeuwenhoekiella blandensis MED217
Database: RegPrecise 3
Biological process: Molybdopterin biosynthesis
Effector: Molybdate
Regulator family: ModE
Regulator locus tag: MED217_08760
Regulog: ModE2 - Flavobacteria
Regulator type: Transcription factor
Size: 8 genes in 1 operons
Method: comparative genomics reconstruction; positions are relative to the first gene's start codon

Regulated operons:
Operon moeA-modE2-mobA-moaD-moeB-moaE-moaCB-moaA
  Site: CGTTATATTCGCTAAAACATAACG at -33 (score 6.8)
  moeA (MED217_08765): Molybdopterin biosynthesis protein MoeA
  modE2 (MED217_08760): Molybdate-responsive transcriptional regulator ModE2, ModE family
  mobA (MED217_08755): Molybdopterin-guanine dinucleotide biosynthesis protein MobA
  moaD (MED217_08750): Molybdenum cofactor biosynthesis protein MoaD
  moeB (MED217_08745): Molybdopterin biosynthesis protein MoeB
  moaE (MED217_08740): Molybdenum cofactor biosynthesis protein MoaE
  moaCB (MED217_08735): Molybdenum cofactor biosynthesis fusion protein MoaC/MoaB
  moaA (MED217_08730): Molybdenum cofactor biosynthesis protein MoaA
